# Rv0302 regulon

Organism: Mycobacterium tuberculosis H37Rv
Source: Abasy Atlas

Activated targets (1):
- Rv0302, transcriptional regulator: weak evidence

Repressed targets (5):
- embA, arabinosyltransferase A: weak evidence
- Rv0807, hypothetical protein: weak evidence
- Rv0093c, membrane protein: weak evidence
- gmdA, GDP-D-mannose dehydratase GmdA: weak evidence
- ceoB, TRK system potassium uptake protein CeoB: weak evidence

Targets with no stated sign (95):
- Rv3843c, transmembrane protein: weak evidence
- Rv3637: weak evidence
- menD, bifunctional 2-succinyl-6-hydroxy-2,4-cyclohexadiene-1-carboxylate synthase/2-oxoglutarate decarboxylase: weak evidence
- Rv0373c, carbon monoxyde dehydrogenase large subunit: weak evidence
- Rv0213c, methyltransferase: weak evidence
- Rv3239c, transmembrane transport protein: weak evidence
- Rv3047c, hypothetical protein: weak evidence
- helZ, helicase HelZ: weak evidence
- panB, 3-methyl-2-oxobutanoate hydroxymethyltransferase: weak evidence
- Rv1357c, hypothetical protein: weak evidence
- katG, catalase-peroxidase: weak evidence
- mftE, mycofactocin system creatinine amidohydrolase family protein MftE: weak evidence
- gcvP, glycine dehydrogenase: weak evidence
- fas, fatty acid synthase: weak evidence
- leuS, leucine--tRNA ligase: weak evidence
- Rv3099c, hypothetical protein: weak evidence
- Rv2952, phthiotriol/phenolphthiotriol dimycocerosates methyltransferase: weak evidence
- ureC, urease subunit alpha: weak evidence
- Rv2216, epimerase family protein: weak evidence
- Rv0433, carboxylate-amine ligase: weak evidence
- nadD, nicotinate-nucleotide adenylyltransferase: weak evidence
- ftsX, cell division protein FtsX: weak evidence
- Rv0600c, two component sensor kinase HK1: weak evidence
- dhmA1, haloalkane dehalogenase: weak evidence
- rplE, 50S ribosomal protein L5: weak evidence
- vapB50, excisionase: weak evidence
- espH, ESX-1 secretion-associated protein EspH: weak evidence
- Rv1421, hypothetical protein: weak evidence
- mazE6, antitoxin MazE6: weak evidence
- Rv1989c, hypothetical protein: weak evidence
- Rv2132, hypothetical protein: weak evidence
- murA, UDP-N-acetylglucosamine 1-carboxyvinyltransferase: weak evidence
- lppF, lipoprotein LppF: weak evidence
- trmB, tRNA (guanine-N(7)-)-methyltransferase: weak evidence
- Rv0203, hypothetical protein: weak evidence
- mce1B, Mce family protein Mce1B: weak evidence
- Rv0209, hypothetical protein: weak evidence
- cysM, O-phosphoserine sulfhydrylase: weak evidence
- Rv2876, transmembrane protein: weak evidence
- fadD4, fatty-acid--CoA ligase FadD4: weak evidence
- fadD6, fatty-acid--CoA ligase FadD6: weak evidence
- fadD7, fatty-acid--CoA ligase FadD7: weak evidence
- ribD, bifunctional diaminohydroxyphosphoribosylaminopyrimidine deaminase/5-amino-6-(5-phosphoribosylamino)uracil reductase: weak evidence
- Rv3643, hypothetical protein: weak evidence
- guaB, inosine-5'-monophosphate dehydrogenase: weak evidence
- Rv0625c, transmembrane protein: weak evidence
- espG1, ESX-1 secretion-associated protein EspG: weak evidence
- Rv2006, trehalose-6-phosphate phosphatase OtsB: weak evidence
- Rv1363c, membrane protein: weak evidence
- kasB, 3-oxoacyl-ACP synthase 2: weak evidence
- PPE56, PPE family protein PPE56: weak evidence
- narK3, nitrate/nitrite transporter: weak evidence
- rpsB, 30S ribosomal protein S2: weak evidence
- Rv2569c, hypothetical protein: weak evidence
- Rv1762c, hypothetical protein: weak evidence
- rpsP, 30S ribosomal protein S16: weak evidence
- Rv2951c, phthiodiolone/phenolphthiodiolone dimycocerosates ketoreductase: weak evidence
- log, hypothetical protein: weak evidence
- trcS, two component sensor histidine kinase TrcS: weak evidence
- Rv3479, transmembrane protein: weak evidence
- Rv3172c, hypothetical protein: weak evidence
- phoP, two component system response transcriptional positive regulator PhoP: weak evidence
- Rv2728c, alanine-rich protein: weak evidence
- lpqH, lipoprotein LpqH: weak evidence
- Rv2148c, hypothetical protein: weak evidence
- rpmD, 50S ribosomal protein L30: weak evidence
- eccCa1, ESX-1 secretion system protein EccCa: weak evidence
- Rv1176c, hypothetical protein: weak evidence
- Rv1683, bifunctional long-chain acyl-CoA synthase/lipase: weak evidence
- Rv1314c, cob(I)yrinic acid a,c-diamide adenosyltransferase: weak evidence
- Rv1684, hypothetical protein: weak evidence
- Rv0789c, hypothetical protein: weak evidence
- Rv2742c, arginine-rich protein: weak evidence
- glgE, alpha-1,4-glucan:maltose-1-phosphate maltosyltransferase: weak evidence
- Rv1337, integral membrane protein: weak evidence
- glgP, glycogen phosphorylase: weak evidence
- ppe68, PPE family protein PPE68: weak evidence
- lpqF, lipoprotein LpqF: weak evidence
- sir, sulfite reductase: weak evidence
- mtc28, proline-rich protein: weak evidence
- PE22, PE family protein PE22: weak evidence
- Rv0712, hypothetical protein: weak evidence
- Rv0756c, hypothetical protein: weak evidence
- Rv1985c, HTH-type transcriptional regulator: weak evidence
- Rv3179, hypothetical protein: weak evidence
- lat, L-lysine-epsilon aminotransferase: weak evidence
- Rv3725, oxidoreductase: weak evidence
- Rv0446c, transmembrane protein: weak evidence
- nrdE, ribonucleoside-diphosphate reductase subunit alpha: weak evidence
- Rv2570, hypothetical protein: weak evidence
- phoU1, phosphate transport system transcriptional regulator PhoY: weak evidence
- ufaA1, cyclopropane-fatty-acyl-phospholipid synthase UfaA: weak evidence
- Rv2410c, hypothetical protein: weak evidence
- Rv2005c, universal stress protein: weak evidence
- Rv2690c, integral membrane protein: weak evidence

Regulator gene: transcriptional regulator
